# GPR68-S1PR1 complex

Organism: Homo sapiens
Source: CORUM
Cell line: HEK293 cells
Purification: beta galactosidase complementation
Reference: PMID 17023202

Subunits (2):
- GPR68 (G protein-coupled receptor 68): Ovarian cancer G-protein coupled receptor 1
- S1PR1 (sphingosine-1-phosphate receptor 1): Sphingosine 1-phosphate receptor 1

Synonyms: OGR1-S1PR1 complex
Functions: sphingosine-1-phosphate receptor signaling pathway; G protein-coupled receptor signaling pathway
